Possible Homo sapiens genes, matched automatically to the figure's text: VEGFA, VEGFB, VEGFC, VEGFD, PGF, KDR, CRK, MAPK14, MAPK1, AIMP2, GRAP2, AHSA1, POLDIP2, MAPK11, MAPK12, MAPK13, MAPKAPK5, PTK2

Caption: MK5 is implicated in VEGF-mediated angiogenesis. VEGF produced by tumour cells will bind to the VEGF receptor VEGFR2 on endothelial cells. This will trigger a cascade involving the MAP kinases p38 and MK5. MK5 can in turn activate FAK, and this will result in changes in the cytoskeletal architecture and migration of endothelial cells towards the tumour. A blood vessel with endothelial cells aligning the vessel is shown. The pathway induced by VEGF and which involves MK5 is depicted in detail.
Paper: Tumour promoting and suppressing roles of the atypical MAP kinase signalling pathway ERK3/4-MK5. Sergiy Kostenko, et al. J Mol Signal. 2012;7:9-9. PMC3419095, F3
Pathway figure: MK5 is implicated in VEGF-mediated angiogenesis
